RHEA:69703: beta-D-galactosyl-(1<->1')-N-hexadecanoylsphing-4-enine + H2O = beta-D-galactose + N-hexadecanoylsphing-4-enine

Participants:
- beta-D-galactosyl-(1<->1')-N-hexadecanoylsphing-4-enine [N-(hexadecanoyl)-β-D-galactosylsphingosine]: CHEBI:83259; formula C40H77NO8, charge 0; SMILES CCCCCCCCCCCCC/C=C/[C@@H](O)[C@H](CO[C@@H]1O[C@H](CO)[C@H](O)[C@H](O)[C@H]1O)NC(=O)CCCCCCCCCCCCCCC
- H2O [water]: CHEBI:15377; formula H2O, charge 0; SMILES O
- beta-D-galactose [β-D-galactose]: CHEBI:27667; formula C6H12O6, charge 0; SMILES OC[C@H]1O[C@@H](O)[C@H](O)[C@@H](O)[C@H]1O
- N-hexadecanoylsphing-4-enine [N-hexadecanoylsphingosine]: CHEBI:72959; formula C34H67NO3, charge 0; SMILES CCCCCCCCCCCCC/C=C/[C@@H](O)[C@H](CO)NC(=O)CCCCCCCCCCCCCCC
Reaction SMILES (left to right): CCCCCCCCCCCCC/C=C/[C@@H](O)[C@H](CO[C@@H]1O[C@H](CO)[C@H](O)[C@H](O)[C@H]1O)NC(=O)CCCCCCCCCCCCCCC.[H]O[H]>>OC[C@H]1O[C@@H](O)[C@H](O)[C@@H](O)[C@H]1O.CCCCCCCCCCCCC/C=C/[C@@H](O)[C@H](CO)NC(=O)CCCCCCCCCCCCCCC
Status: approved, chemically balanced.
Comment: Published in: "The configurations at the anomeric carbon of the reaction products of some digestive carbohydrases." Semenza, G., Curtius, H.-C., Raunhardt, O. & Muller, M. (1969) Carbohydr. Res.10, 417-428.

Enzymes curated in Swiss-Prot (4 proteins, 4 organisms):
- Rattus norvegicus (Rat): Lct, Lactase/phlorizin hydrolase (Q02401; physiological direction left-to-right; experimental; PMID:4752949)
- Homo sapiens (Human): LCT, Lactase/phlorizin hydrolase (P09848; physiological direction left-to-right; by similarity)
- Oryctolagus cuniculus (Rabbit): LCT, Lactase/phlorizin hydrolase (P09849; physiological direction left-to-right; by similarity)
- Ovis aries (Sheep): LCT, Lactase/phlorizin hydrolase (W5PLZ6; physiological direction left-to-right; by similarity)

Literature: PMID:11106409, PMID:4752949
